NmlR regulon
Burkholderia phymatum STM815, RegPrecise 3

Biological process: Carbonyl stress response
Effector: Diamide
Regulator family: MerR
Regulator locus tag: Bphy_0943
Regulog: NmlR - Burkholderia
Regulator type: Transcription factor
Regulation mode: activator
Size: 2 genes in 1 operons
Method: comparative genomics reconstruction; positions are relative to the first gene's start codon

Regulated operons:
- nmlR-pcaC. Site: CTTAGAGTTCACTCGAAG at -37 (score 5.9). Genes: nmlR (Bphy_0943): Carbonyl stress transcriptional regulator, MerR family; pcaC (Bphy_0944): 4-carboxymuconolactone decarboxylase (EC 4.1.1.44).
